glyoxylate aminotransferase
KEGG ortholog K28204
EC: 2.6.1.-

[Reactions catalysed]
- L-Alanine + Glyoxylate <=> Pyruvate + Glycine (R00369)
- Glycine + 2-Oxoglutarate <=> Glyoxylate + L-Glutamate (R00372)

[Pathways]
- Glyoxylate and dicarboxylate metabolism (map00630)
- Metabolic pathways (map01100)

[Cross-references]
- COG: COG0436

[References]
- Michimori Y et al. Removal of phosphoglycolate in hyperthermophilic archaea. Proc Natl Acad Sci U S A 121:e2311390121 (2024) PMID:38593075
